SynGO synapse annotation of Robo2
GO-CAM causal activity model. Organism: Mus musculus.
Rationale: Figure 1c. confocal microscopy colocalization with Homer1. "Subcellular localization of Robo2 in vitro. Ex utero electroporation of Robo2-pHluorin and Homer1 c-tdtomato in pyramidal neurons in vitro. Robo2-pHluorin colocalizes with the excitatory postsynaptic marker Homer1c at the majority of dendritic spines at 14 DIV" Figure S1. Supporting figure 1, confocal images of immunofluorescent staining for Robo2, Bassoon and PSD95 in CA1 stratum radiatum at P35. "High magnification of a putative synapse visualized by direct apposition of Bassoon and PSD95 shows strong enrichment of Robo2 with PSD95 suggesting postsynaptic localization" Figure 1d. westernblots show Robo2 localized to pre- and post-synaptic fractions (enriched in the latter). Annotated to postsynaptic density based on proximity to the presynapse in imaging data, visualization of plasma membrane-targeted form of ROBO2 (Fig. S1C-E) and interaction with neurexin. Based on the membrane topology of the protein, "integral component of ... membrane" ontology term was selected.. Experimental description: "Synaptic fractionation and Western Blotting Synaptic fractionation was based on a previously described method (Carlin et al., 1980). Briefly, 20 P21 mice brains were homogenized in 10 mL per 2.5 brains"

Annotated activities:
1. activity of Robo2 [cell fractionation, cell-based assay, confocal microscopy, immunodetection assay, qualitative western immunoblotting: PMID 34686348]
   occurs in: postsynaptic density membrane (part of hippocampal formation) [PMID 34686348]

Gene products: Robo2